# Avpr1a
Organism: Mus musculus
Protein name: Vasopressin V1a receptor

Ligands in cell-cell communication lists:
Avp (Vasopressin-neurophysin 2-copeptin): listed by Baccin 2020, Cain 2020, CellChatDB v2, CellTalkDB, ConnectomeDB2025, LIANA mouse consensus, NicheNet v1, OmniPath ligrecextra, Skelly 2018, Yuzwa 2016; AVP signalling; secreted signaling; KEGG: mmu04080; inferred from the human pair; stimulation; secreted ligand; curators' verdict: not expressed; PMID 32067962, 10519430, 10780976, 10866830, 12446593, 15084136, 1560825, 16158071, 8106369, 9264324, 9322919, 9334232, 9459574, 9864265, 9884074, 10858434
Oxt (Oxytocin-neurophysin 1): listed by Baccin 2020, Cain 2020, ConnectomeDB2025, LIANA mouse consensus, NicheNet v1, OmniPath ligrecextra, Skelly 2018; inferred from the human pair; stimulation; secreted ligand; curators' verdict: not expressed; PMID 31664130, 9322919, 9884074, 10519430, 12660315, 9264324, 9459574, 8106369, 9334232, 30737392
Cxcl12 (Stromal cell-derived factor 1): listed by CellTalkDB, LIANA mouse consensus; PMID 29386406
Vip (VIP peptides): listed by LIANA mouse consensus, NicheNet v1; predicted
Agt (Angiotensinogen): listed by NicheNet v1; predicted
Anxa1 (Annexin A1): listed by NicheNet v1; predicted
App (Amyloid-beta precursor protein): listed by NicheNet v1; predicted
Cck (Cholecystokinin): listed by NicheNet v1; predicted
Edn1 (Endothelin-1): listed by NicheNet v1; predicted
Edn2 (Endothelin-2): listed by NicheNet v1; predicted
Edn3 (Endothelin-3): listed by NicheNet v1; predicted
F2 (Prothrombin): listed by NicheNet v1; predicted
Gast (Gastrin): listed by NicheNet v1; predicted
Gcg (Pro-glucagon): listed by NicheNet v1; predicted
Ghrl (Appetite-regulating hormone): listed by NicheNet v1; predicted
Gnrh1 (Progonadoliberin-1): listed by NicheNet v1; predicted
Grp (Gastrin-releasing peptide): listed by NicheNet v1; predicted
Hcrt (Hypocretin neuropeptide precursor): listed by NicheNet v1; predicted
Kiss1 (Metastasis-suppressor KiSS-1): listed by NicheNet v1; predicted
Kng1 (Kininogen-1): listed by NicheNet v1; predicted
Nmb (Neuromedin-B): listed by NicheNet v1; predicted
Nms (Neuromedin-S): listed by NicheNet v1; predicted
Nmu (Neuromedin-U): listed by NicheNet v1; predicted
Npff (Pro-FMRFamide-related neuropeptide FF): listed by NicheNet v1; predicted
Nps (Neuropeptide S): listed by NicheNet v1; predicted
Nts (Neurotensin/neuromedin N): listed by NicheNet v1; predicted
Pmch (Pro-MCH): listed by NicheNet v1; predicted
Prok1 (Prokineticin-1): listed by NicheNet v1; predicted
Prok2 (Prokineticin-2): listed by NicheNet v1; predicted
Qrfp (Orexigenic neuropeptide QRFP): listed by NicheNet v1; predicted
Saa1 (Serum amyloid A-1 protein): listed by NicheNet v1; predicted
Tac1 (Protachykinin-1): listed by NicheNet v1; predicted
Tac2: listed by NicheNet v1; predicted
Trh (Pro-thyrotropin-releasing hormone): listed by NicheNet v1; predicted
Uts2 (Urotensin-2): listed by NicheNet v1; predicted
Uts2b (Urotensin-2B): listed by NicheNet v1; predicted
Xcl1 (Lymphotactin): listed by NicheNet v1; predicted